MNXR106636: ornithine racemase

Reaction: D-ornithine = L-ornithine
Mass and charge balanced.
Compounds:
- D-ornithine (MNXM1148; chebi:57668), C5H13N2O2, charge 1, SMILES [NH3+]CCC[C@@H]([NH3+])C(=O)[O-]
- L-ornithine (MNXM741175; chebi:46911), C5H13N2O2, charge 1, SMILES [NH3+]CCC[C@H]([NH3+])C(=O)[O-]
EC numbers: 5.1.1.10 (amino-acid racemase); 5.1.1.12 (ornithine racemase); 5.1.1.9 (arginine racemase)

The same reaction in each source database:
- BiGG ORNR: H+ + D-Ornithine = Ornithine
- KEGG R00672 (ornithine racemase): L-Ornithine <=> D-Ornithine
- MetaCyc ORNITHINE-RACEMASE-RXN: L-ornithine <=> D-ornithine
- Rhea 11584: L-ornithine = D-ornithine
- ModelSEED rxn00472 (ornithine racemase; L-Ornithine racemase; R00672): Ornithine = D-Ornithine
- VMH ORNR: Ornithine => D-ornithinium(1+)
